aureusidin
Homo sapiens, Comparative Toxicogenomics Database, MeSH C416232

Aureusidin results in increased expression of mRNA:
- HMOX1, KEAP1, NFE2L2, NQO1 (PMID 38056806)

Aureusidin results in increased expression of protein:
- HMOX1 (PMID 38056806)

Aureusidin affects the localization of protein:
- NFE2L2 (PMID 38056806)

Interactions in context:
- aureusidin inhibits the reaction [Oxidopamine results in increased expression of BAX mRNA] (PMID 38056806)
- aureusidin inhibits the reaction [Oxidopamine results in increased expression of BAX protein] (PMID 38056806)
- aureusidin inhibits the reaction [Oxidopamine results in decreased expression of BCL2 mRNA] (PMID 38056806)
- aureusidin inhibits the reaction [Oxidopamine results in decreased expression of BCL2 protein] (PMID 38056806)
- aureusidin inhibits the reaction [Oxidopamine results in increased cleavage of and results in increased activity of CASP3 protein] (PMID 38056806)
- aureusidin inhibits the reaction [Oxidopamine results in decreased activity of CAT protein] (PMID 38056806)
- aureusidin inhibits the reaction [Oxidopamine results in increased expression of and affects the localization of CYCS protein] (PMID 38056806)
- aureusidin inhibits the reaction [Oxidopamine affects the cleavage of PARP1 protein] (PMID 38056806)

Effects on cell and tissue processes:
- aureusidin inhibits the reaction [[Oxidopamine affects glutathione metabolic process] which results in decreased abundance of Glutathione], in Neurons, Cell Line, Tumor (PMID 38056806)
- aureusidin inhibits the reaction [Oxidopamine results in increased negative regulation of mitochondrial membrane potential], in Neurons, Cell Line, Tumor (PMID 38056806)
- aureusidin inhibits the reaction [Oxidopamine results in increased negative regulation of superoxide dismutase activity], in Neurons, Cell Line, Tumor (PMID 38056806)
- aureusidin inhibits the reaction [Oxidopamine results in increased positive regulation of apoptotic process], in Neurons, Cell Line, Tumor (PMID 38056806)
- aureusidin inhibits the reaction [[Oxidopamine affects reactive oxygen species metabolic process] which results in increased abundance of Reactive Oxygen Species], in Neurons, Cell Line, Tumor (PMID 38056806)
